MNXR120324: reaction in the MetaNetX namespace

Reaction: S-adenosyl-L-homocysteine + 5-hydroxy-3-methyl-O-methyl-L-tyrosine + H(+) = S-adenosyl-L-methionine + 5-hydroxy-3-methyl-L-tyrosine
Mass and charge balanced.
EC numbers: 2.1.1.M6

The same reaction in each source database:
- MetaCyc RXN-16722: S-adenosyl-L-methionine + 3-hydroxy-5-methyl-L-tyrosine => 4O,5-dimethyl,3-hydroxy L-tyrosine + S-adenosyl-L-homocysteine + H+
- Rhea 47752: 5-hydroxy-3-methyl-L-tyrosine + S-adenosyl-L-methionine = 5-hydroxy-3-methyl-O-methyl-L-tyrosine + S-adenosyl-L-homocysteine + H(+)
- ModelSEED rxn43640: S-Adenosyl-L-methionine + 3-Hydroxy-5-methyl-L-tyrosine = S-Adenosyl-homocysteine + H+ + 3-hydroxy-5-methyl-O-methyltyrosine
